A biochemical reaction

Equation
ent-Copalyl diphosphate <=> ent-Isokaurene + Diphosphate

Compounds
- Diphosphate (C00013, H4P2O7)
- ent-Copalyl diphosphate (C06089, C20H36O7P2)
- ent-Isokaurene (C20145, C20H32)

Substrate-product pairs
- ent-Copalyl diphosphate / ent-Isokaurene (RC02706)

Pathways
- Diterpenoid biosynthesis (map00904)
- Biosynthesis of secondary metabolites (map01110)

The reaction described above: ent-copalyl-diphosphate diphosphate-lyase (cyclizing, ent-isokaurene-forming)
KEGG reaction R09903

Enzymes
- ent-isokaurene synthase (EC 4.2.3.103)

Orthologs
- ent-isokaurene synthase (KSL6, K16082)

Cross-references
- RHEA: 25762
